MetaCyc pathway: patulin biosynthesis

15 reactions in ModelSEED biochemistry, ordered through shared intermediates.

1. rxn07218 | acyl-CoA:malonyl-CoA C-acyltransferase (decarboxylating, oxoacyl-reducing, thioester-hydrolysing and cyclizing) | NADPH + Acetyl-CoA + 3 H+ + 3 Malonyl-CoA => H2O + NADP + 4 CoA + 3 CO2 + 6-Methylsalicylate | EC 2.3.1.165
2. rxn02546 | 6-Methylsalicylate carboxy-lyase | H+ + 6-Methylsalicylate => CO2 + m-Cresol | EC 4.1.1.52
3. rxn41544 | unnamed reaction | O2 + m-Cresol + Reduced flavin <=> H2O + H+ + 3-Hydroxybenzyl alcohol + Flavin
4. rxn02887 | 3-Hydroxybenzyl-alcohol:NADP+ oxidoreductase | NADP + 3-Hydroxybenzyl alcohol <=> NADPH + H+ + 3-Hydroxybenzaldehyde | EC 1.1.1.97; dG'0 1.0 +/- 0.0 kcal/mol (openTECR)
5. rxn07481 | 3-hydroxybenzaldehyde:NADP+ oxidoreductase | H2O + NADP + 3-Hydroxybenzaldehyde <=> NADPH + 2 H+ + 3-Hydroxybenzoate | EC 1.2.1.7; dG'0 -6.8 +/- 0.6 kcal/mol (eQuilibrator)
6. rxn42192 | isoepoxydon synthase | (4S,5R,6R)-5,6-epoxy-4-hydroxy-2-hydroxymethylcyclohex-2-en-1-one => H2O + Gentisate aldehyde
7. rxn48478 | gentisaldehyde dehydrogenase | H2O + NADP + Gentisate aldehyde => NADPH + 2 H+ + Gentisate | dG'0 -8.5 +/- 0.4 kcal/mol (eQuilibrator)
8. rxn43352 | ascladiol synthase | NADPH + H+ + isopatulin <=> NADP + (5E)-5-(2-hydroxyethylidene)-4-(hydroxymethyl)furan-2-one
9. rxn41082 | patuliin synthase | NADP + (5E)-5-(2-hydroxyethylidene)-4-(hydroxymethyl)furan-2-one <=> NADPH + H+ + Patulin
10. rxn44692 | unnamed reaction | isopatulin => 5,6-epoxygentisylquinone
11. rxn46924 | unnamed reaction | NADP + (4S,5R,6R)-5,6-epoxy-4-hydroxy-2-hydroxymethylcyclohex-2-en-1-one <=> NADPH + H+ + 5,6-epoxygentisylquinone | dG'0 2.2 +/- 0.4 kcal/mol (eQuilibrator)
12. rxn43819 | gentisyl alcohol dehydrogenase | NADP + Gentisyl alcohol <=> NADPH + H+ + Gentisate aldehyde | dG'0 6.9 +/- 0.3 kcal/mol (eQuilibrator)
13. rxn45330 | unnamed reaction | O2 + m-Cresol + Reduced flavin <=> H2O + H+ + Flavin + 1,4-dihydroxy-2-methylbenzene
14. rxn47580 | unnamed reaction | O2 + 3-Hydroxybenzyl alcohol + Reduced flavin <=> H2O + H+ + Gentisyl alcohol + Flavin
15. rxn48052 | unnamed reaction | O2 + Gentisyl alcohol => H2O + 5,6-epoxygentisylquinone

Classes: Secondary Metabolite Biosynthesis